CXCR2: a target for pancreatic cancer treatment?
CXCR2: a target for pancreatic cancer treatment?. Kathleen M Hertzer, et al. Expert Opin Ther Targets. ;17(6):667-680. PMC3686651, Figure 2

Binding of the chemokine (red) to the GPCR involves interaction of the N terminus of the chemokine with the N terminus of the receptor. Once ligand binding has occurred, the associated G-protein is activated and dissociates leading to downstream activation of PLC, MAPK or a number of other signaling pathways depending on the chemokine involved, each leading to different downstream pathways responsible for actions, such as calcium mobilization, proliferation or migration, leading to chemotaxis.
